EC 4.3.1.19: threonine ammonia-lyase (BRENDA) (part 2 of 3)
Reaction: L-threonine = 2-oxobutanoate + NH3

Protein in Rattus norvegicus: studied in [Mak 1981, Leoncini 1998, Pagani 1990, Pagani 1994, Leoncini 1990, Leoncini 1989, Scarselli 2003, Akagi 2004]
Natural substrates and products in Rattus norvegicus: L-Thr -> ? (increase of activity under gluconeogenic conditions in adult-rat hepatocytes cultured on collagen gel/nylon mesh) [Mak 1981]; L-serine -> pyruvate + NH3 [Scarselli 2003]; L-threonine -> 2-oxobutanoate + NH3 [Scarselli 2003, Akagi 2004]
Substrates and products in Rattus norvegicus: L-threonine -> 2-oxobutanoate + NH3 [Mak 1981, Leoncini 1998, Pagani 1990, Pagani 1994, Leoncini 1990, Leoncini 1989]; L-serine -> pyruvate + NH3 [Leoncini 1998, Pagani 1994]; when pyridoxamine 5'-phosphate is incubated with the apoenzyme in the presence of small quantities of keto acids, e.g. pyruvate or 2-oxobutanoate, small amounts of L-Ala or L-aminobutanoate are formed, the reaction is not reversible [Leoncini 1998]
Cofactors in Rattus norvegicus: pyridoxal 5'-phosphate (Km: 0.000682 mM) [Leoncini 1998]; pyridoxal 5'-phosphate (reactivates after dissociation of the coenzyme) [Leoncini 1998, Pagani 1994]; pyridoxamine 5'-phosphate (reactivates after dissociation of the coenzyme) [Leoncini 1998, Pagani 1994]; pyridoxal 5'-phosphate (activates) [Pagani 1994]; pyridoxal 5'-phosphate [Scarselli 2003]
Inhibitors (-) in Rattus norvegicus: bicarbonate [Pagani 1990]; Biliverdin [Pagani 1990]; Carbamate [Pagani 1990]; formaldehyde [Pagani 1990]; formate [Pagani 1990]; Na-chenodeoxycholate [Pagani 1990]; Na-cholate [Pagani 1990]; Na-cholatemethyl ester [Pagani 1990]; Na-deoxycholate [Pagani 1990]; Na-lithocholate [Pagani 1990]; Cys (L-Cys and D-Cys) [Leoncini 1989]; cysteamine [Leoncini 1989]
KM in Rattus norvegicus: 61.8 mM for L-Ser [Leoncini 1998]; 99.5 mM for L-Thr [Leoncini 1998]; 61 mM for L-Ser [Pagani 1994]; 129 mM for L-Thr [Pagani 1994]
kcat in Rattus norvegicus: 243 s-1 for L-Ser [Leoncini 1998]; 287 s-1 for L-Thr [Leoncini 1998]
Specific activity in Rattus norvegicus: 989 µmol/min/mg [Leoncini 1990]; activity is much higher in rat liver than in quail liver, regardless of the nutritional state. The specific activity in the normal rat liver is 15times higher than that of the control quail group. The specific activity in rat liver after fasting increases by a factor of 2.3 over that of normal fed state [Akagi 2004]
Source tissue in Rattus norvegicus: hepatocyte (primary culture) [Mak 1981]; liver [Leoncini 1998, Pagani 1990, Pagani 1994, Leoncini 1990, Leoncini 1989, Scarselli 2003, Akagi 2004]
Subunits in Rattus norvegicus: dimer [Scarselli 2003]
Molecular weight in Rattus norvegicus: 64000 Da [Scarselli 2003]
pH range in Rattus norvegicus: 7.5-9.5 (activity increases from pH 7.5 to pH 9.5) [Pagani 1994]
Names used in Rattus norvegicus: L-TDH [Scarselli 2003]; EC 4.2.1.16 (formerly) [Akagi 2004]; TH [Akagi 2004]; threonine dehydratase [Akagi 2004]

Protein in Solanum lycopersicum: 2 different forms: one enzyme form is sensitive to inhibition by Ile, the other form is insensitive to inhibition by Ile [Szamosi 1993]; TD2 (P25306) [Chen 2007]; studied in [Joshi 2010]
Natural substrates and products in Solanum lycopersicum: L-Thr -> ? (key enzyme in biosynthesis of Ile) [Szamosi 1993]; L-threonine -> 2-oxobutanoate + NH3 [Chen 2007]
Substrates and products in Solanum lycopersicum: L-Ser -> pyruvate + NH3 [Szamosi 1993]; L-threonine -> 2-oxobutanoate + NH3 [Szamosi 1993]; L-serine -> pyruvate + NH3 [Chen 2007]
Inhibitors (-) in Solanum lycopersicum: Ile (2 different forms: one enzyme form is sensitive to inhibition by Ile, the other form is insensitive to inhibition by Ile) [Szamosi 1993]; feedback-inhibition of threonine deaminase by branched-chain amino acids [Joshi 2010]
KM in Solanum lycopersicum: 0.25 mM for L-Thr (Ile-sensitive enzyme form and Ile-insensitive form) [Szamosi 1993]; 0.25 mM for L-Ser (Ile-insensitive enzyme form) [Szamosi 1993]; 1.7 mM for L-Ser (Ile-sensitive form) [Szamosi 1993]; 2.3 mM for L-threonine (processed TD2) [Chen 2007]; 3 mM for L-serine (processed TD2) [Chen 2007]
Function in Solanum lycopersicum: metabolism (involved in methionine metabolism, plays a predominant role in isoleucine synthesis) [Joshi 2010]
Expression in Solanum lycopersicum: up-regulated (about 500 times higher transcript levels in flowers than in leaves or roots) [Joshi 2010]; up-regulated (induced transcription in response to osmotic stress) [Joshi 2010]
Localisation in Solanum lycopersicum: plastid [Joshi 2010]
Source tissue in Solanum lycopersicum: leaf (isoleucine-sensitive enzyme form occurs predominantly in younger leaves, isoleucine-insensitive enzyme form occurs predominantly in older leaves) [Szamosi 1993]; leaf [Chen 2007]
Molecular weight in Solanum lycopersicum: 200000 Da (Ile-insensitive enzyme form, gel filtration) [Szamosi 1993]; 370000 Da (Ile-sensitive enzyme form, gel filtration) [Szamosi 1993]; 40000 Da (molecular mass of processed TD2 determined by SDS-PAGE) [Chen 2007]; 55000 Da (determined by Western blot analysis, mature TD2) [Chen 2007]; 66180 Da (predicted molecular mass of SlTD1) [Chen 2007]
pH range in Solanum lycopersicum: the enzyme is highly active in an alkaline pH range, little or no activity is observed at pH values below 6.0 [Chen 2007]
Temperature optimum in Solanum lycopersicum: 58 °C [Chen 2007]
Temperature range in Solanum lycopersicum: active over a wide range of temperatures, optimal enzyme activity is observed at 58°C [Chen 2007]
Cloning in Solanum lycopersicum: a modified SlTD2 cDNA is cloned into the pET30a+ vector producing a truncated form of SlTD2 lacking the 51 amino acids corresponding to the N-terminal chloroplast-targeting sequence [Chen 2007]
Purification in Solanum lycopersicum: using a Sephadex G-25, a DEAE-cellulose DE52, a HiLoad26/60 Superdex 200 and a HiPrep 16/10 column [Chen 2007]
Names used in Solanum lycopersicum: pTD2 (processed form of TD2, the C-terminal regulatory domain is removed) [Chen 2007]; SlTD1 (isoform, involved in isoleucine biosynthesis in plants) [Chen 2007]; SlTD2 (isoform, for plant defense the protein is involved in threonine degradation in leaf eating insects) [Chen 2007]; TD [Chen 2007]; TD1 [Chen 2007]; TD2 [Chen 2007]; Threonine deaminase [Chen 2007]; threonine deaminase/dehydratase [Joshi 2010]

Protein in Morganella morganii: biosynthetic threonine deaminase [Yoshida 1982]; studied in [Kumagai 1978]
Substrates and products in Morganella morganii: beta-chloro-L-Ala -> ? [Yoshida 1982, Kumagai 1978]; L-Cys -> ? [Yoshida 1982]; L-serine -> pyruvate + NH3 [Yoshida 1982, Kumagai 1978]; L-threonine -> 2-oxobutanoate + NH3 [Yoshida 1982, Kumagai 1978]
Cofactors in Morganella morganii: pyridoxal 5'-phosphate (contains 4 mol of pyridoxal 5'-phosphate per mol of enzyme) [Yoshida 1982, Kumagai 1978]; pyridoxal 5'-phosphate (cofactor) [Yoshida 1982]; pyridoxal 5'-phosphate (contains 2 mol of pyridoxal 5'-phosphate per mol of enzyme) [Yoshida 1982]; ADP (activates) [Kumagai 1978]; AMP (activates) [Kumagai 1978]
Activators (+) in Morganella morganii: no activation by AMP, ADP and ATP [Yoshida 1982]
Inhibitors (-) in Morganella morganii: Ile (Hg2+ protects) [Yoshida 1982]
KM in Morganella morganii: 3.2 mM for L-Thr [Yoshida 1982]; 7.1 mM for L-Ser [Yoshida 1982]; 1.5 mM for L-Thr (in presence of 1 mM AMP) [Kumagai 1978]; 8.9 mM for L-Ser (in presence of AMP) [Kumagai 1978]; 24 mM for L-Thr (in absence of AMP) [Kumagai 1978]; 30.3 mM for L-Ser (in absence of AMP) [Kumagai 1978]
Specific activity in Morganella morganii: 318 µmol/min/mg [Yoshida 1982]; 82.6 µmol/min/mg [Kumagai 1978]
Subunits in Morganella morganii: tetramer (4 * 58000, SDS-PAGE) [Yoshida 1982]; tetramer (4 * 32000, SDS-PAGE) [Kumagai 1978]
Molecular weight in Morganella morganii: 58000 Da (4 * 58000, SDS-PAGE) [Yoshida 1982]; 228000 Da (calculation from sedimentation and diffusion data) [Yoshida 1982]; 230000 Da (gel filtration) [Yoshida 1982]; 32000 Da (4 * 32000, SDS-PAGE) [Kumagai 1978]; 120000 Da (gel filtration) [Kumagai 1978]
pH optimum in Morganella morganii: 10 (with L-Thr and L-Ser as substrate) [Yoshida 1982]; 8-9.5 (in presence of 1 mM AMP) [Kumagai 1978]; 9 (in absence of AMP) [Kumagai 1978]
pH range in Morganella morganii: 8.5-11 (pH 8.5: about 30% of maximal activity, pH 11.0: about 70% of maximal activity, with L-Thr as substrate) [Yoshida 1982]

Protein in Corynebacterium glutamicum: studied in [Sahm 1996, Guillouet 1999, Moeckel 1992, Morbach 1996, Chen 2011, Yu 2013]; ilvA (Q04513) [Guo 2015]
Natural substrates and products in Corynebacterium glutamicum: L-Thr -> ? (the enzyme is an important element in the flux control of Ile biosynthesis) [Moeckel 1992]
Substrates and products in Corynebacterium glutamicum: L-threonine -> 2-oxobutanoate + NH3 [Sahm 1996, Guillouet 1999, Morbach 1996, Yu 2013]
Inhibitors (-) in Corynebacterium glutamicum: Ile (native enzyme is totally inhibited by 15 mM Ile, the heterologous catabolic enzyme from E. coli retains 60% of its original activity even in presence of 200 mM Ile) [Guillouet 1999]; Ile [Moeckel 1992]
Specific activity in Corynebacterium glutamicum: 8500 µmol/min/mg (pH 8, 22°C) [Yu 2013]; 89000 µmol/min/mg (pH 8, 22°C) [Yu 2013]
Variants in Corynebacterium glutamicum: Val323Ala (feedback inhibition by L-Ile is entirely abolished, so that the enzyme is always present in a relaxed high-activity state) [Sahm 1996]; F383A (the mutant enzyme shows complete resistance to feedback inhibition by isoleucine) [Guo 2015]; V140M (the specific activity of V140M mutant enzyme is 1.5fold higher than that of the wild-type enzyme) [Guo 2015]; V140M/F383A (the mutant enzyme displays 1.5fold specific activity and complete resistance to isoleucine) [Guo 2015]
Subunits in Corynebacterium glutamicum: tetramer (4 * 46599, calculation from nucleotide sequence) [Moeckel 1992]
Molecular weight in Corynebacterium glutamicum: 46599 Da (4 * 46599, calculation from nucleotide sequence) [Moeckel 1992]; 210000 Da [Moeckel 1992]; 32000 Da [Yu 2013]; 46500 Da [Yu 2013]
pH optimum in Corynebacterium glutamicum: 8 (assay at) [Yu 2013]
Temperature optimum in Corynebacterium glutamicum: 22 °C (assay at) [Yu 2013]
Thermal stability in Corynebacterium glutamicum: 43 °C (T50: 43°C) [Yu 2013]; 47 °C (T50: 47°C) [Yu 2013]
Cloning in Corynebacterium glutamicum: expressed in Escherichia coli as a His-tagged fusion protein [Yu 2013]; expression in Escherichia coli BL21 (DE3) [Guo 2015]
Purification in Corynebacterium glutamicum: using Ni-NTA chromatography [Yu 2013]
Application in Corynebacterium glutamicum: synthesis (production of poly(3-hydroxybutyrate-co-3-hydroxyvalerate) from a single unrelated carbon source via threonine biosynthesis in Escherichia coli, by overexpression of threonine deaminase, which is the key factor for providing propionyl-coenzyme A (propionyl-CoA), from different host bacteria, removal of the feedback inhibition of threonine by mutating and overexpressing the thrABC operon in Escherichia coli, and knock-out of the competitive pathways of catalytic conversion of propionyl-CoA to 3-hydroxyvaleryl-CoA. Construction of a series of strains and mutants leads to production of the poly(3-hydroxybutyrate-co-3-hydroxyvalerate) copolymer with differing monomer compositions in a modified M9 medium supplemented with 20 g/liter xylose. The largest 3-hydroxyvalerate fraction obtained in the copolymer is 17.5 mol%) [Chen 2011]
Names used in Corynebacterium glutamicum: CgBTD1 [Yu 2013]; CgCTD [Yu 2013]; threonine dehydratase [Yu 2013, Guo 2015]

Protein in Candida maltosa: studied in [Bode 1986a, Bode 1986b]
Substrates and products in Candida maltosa: L-threonine -> 2-oxobutanoate + NH3 [Bode 1986a, Bode 1986b]; L-homoserine -> 2-oxobutanoate + NH3 + H2O [Bode 1986b]; L-serine -> pyruvate + NH3 [Bode 1986b]
Cofactors in Candida maltosa: pyridoxal 5'-phosphate (cofactor) [Bode 1986b]; pyridoxal 5'-phosphate (Km: 0.00028 mM) [Bode 1986b]
Metals and ions in Candida maltosa: no requirement for divalent cations [Bode 1986b]
Activators (+) in Candida maltosa: phosphate (increases activity) [Bode 1986a, Bode 1986b]; L-Val (activates) [Bode 1986b]; phosphate (maximal stimulation at 200 mM) [Bode 1986b]
Inhibitors (-) in Candida maltosa: Hg2+ [Bode 1986b]; Ile (50% inhibition at 0.14 mM Ile, 98% inhibition at 1 mM Ile) [Bode 1986b]; PCMB [Bode 1986b]
Ki in Candida maltosa: 0.14 mM for Ile [Bode 1986b]
KM in Candida maltosa: 2.5 mM for L-Thr (in absence of phosphate) [Bode 1986a]; 3 mM for L-Thr (in presence of 50 mM phosphate) [Bode 1986a]; 4 mM for L-Thr (in presence of 250 mM phosphate) [Bode 1986a]; 3 mM for L-Thr [Bode 1986b]
Subunits in Candida maltosa: tetramer (4 * 46000, SDS-PAGE) [Bode 1986b]
Molecular weight in Candida maltosa: 46000 Da (4 * 46000, SDS-PAGE) [Bode 1986b]; 190000 Da (gel filtration) [Bode 1986b]
pH optimum in Candida maltosa: 8.8 [Bode 1986b]
pH range in Candida maltosa: 8.1-9.6 (50% of maximal activity at pH 8.1 and 9.6) [Bode 1986b]
Temperature optimum in Candida maltosa: 35 °C (in absence of phosphate) [Bode 1986a]; 37 °C (in presence of 50 mM phosphate) [Bode 1986a]; 44 °C (in presence of 250 mM phosphate) [Bode 1986a]
Thermal stability in Candida maltosa: 45 °C (15 min, complete loss of activity in absence of phosphate, 94% loss of activity in presence of 50 mM phosphate, 49% loss of activity in presence of 250 mM phosphate) [Bode 1986a]

Protein in Bacillus subtilis: studied in [Shulman 2008, Yu 2013]
Natural substrates and products in Bacillus subtilis: L-threonine -> 2-oxobutanoate + NH3 (threonine deaminase is a key regulatory enzyme in the pathway for the biosynthesis of isoleucine, allosteric enzyme regulation model, overview) [Shulman 2008]
Substrates and products in Bacillus subtilis: L-threonine -> 2-oxobutanoate + NH3 [Shulman 2008, Yu 2013]
Activators (+) in Bacillus subtilis: L-valine [Shulman 2008]
Inhibitors (-) in Bacillus subtilis: isoleucine (end product inhibition, reversed by valine, the short C-terminal regulatory domain is composed of one ACT-like subdomain, which binds isoleucine and valine) [Shulman 2008]
KM in Bacillus subtilis: Monod-Wyman-Changeux symmetrical model analysis of steady-state kinetics for the wild-type and four mutant enzymes [Shulman 2008]
Specific activity in Bacillus subtilis: 23000 µmol/min/mg (pH 8, 22°C) [Yu 2013]
Variants in Bacillus subtilis: G350A (site-directed mutagenesis, the affinity for both allosteric effectors is lower compared to the wild-type, valine binds exclusively to the R state, the mutation causes a shift in the equilibrium between the T and R conformational states of the protein toward the T state with L being higher than that of the wild-type enzyme) [Shulman 2008]; L352A (site-directed mutagenesis, the affinity for both allosteric effectors is lower compared to the wild-type, valine binds exclusively to the R state, the mutation causes a shift in the equilibrium between the T and R conformational states of the protein toward the T state with L being 6.5fold higher than that of the wild-type enzyme) [Shulman 2008]; N363A (site-directed mutagenesis, the mutant acts similar to the wild-type) [Shulman 2008]; Q347A (site-directed mutagenesis, mutant Q347A is very similar to the wild-type enzyme in most of its characteristics, except for a 1.5fold increase in L and a 5fold increase in KTIle) [Shulman 2008]; T367A (site-directed mutagenesis, the T367A mutation causes a decrease in the affinity of bsTD for both allosteric effectors and an increase in substrate affinity compared to the wild-type enzyme) [Shulman 2008]; Y371L (site-directed mutagenesis, the apparent affinities for both of the allosteric effectors are very low and the apparent dissociation constant for isoleucine from the T state is 50fold higher compared to the wild-type) [Shulman 2008]
Subunits in Bacillus subtilis: the short C-terminal regulatory domain is composed of only one ACT-like subdomain [Shulman 2008]
Molecular weight in Bacillus subtilis: 46600 Da [Yu 2013]
pH optimum in Bacillus subtilis: 8 (assay at) [Yu 2013]
Temperature optimum in Bacillus subtilis: 22 °C (assay at) [Yu 2013]
Thermal stability in Bacillus subtilis: 55 °C (T50: 55°C) [Yu 2013]
Cloning in Bacillus subtilis: expressed in Escherichia coli as a His-tagged fusion protein [Yu 2013]
Purification in Bacillus subtilis: using Ni-NTA chromatography [Yu 2013]
Names used in Bacillus subtilis: Threonine deaminase [Shulman 2008]; BsBTD1 [Yu 2013]; threonine dehydratase [Yu 2013]

Protein in Pseudomonas putida: studied in [Cohn 1974, Yu 2013]
Substrates and products in Pseudomonas putida: L-serine -> pyruvate + NH3 [Cohn 1974]; L-threonine -> 2-oxobutanoate + NH3 [Cohn 1974, Yu 2013]
Inhibitors (-) in Pseudomonas putida: hydroxylamine [Cohn 1974]; Ile [Cohn 1974]; NaBH4 [Cohn 1974]; phenylhydrazine [Cohn 1974]; Semicarbazide [Cohn 1974]
KM in Pseudomonas putida: 2.5 mM for L-Thr [Cohn 1974]; 40 mM for L-Ser [Cohn 1974]
Specific activity in Pseudomonas putida: 2.1 µmol/min/mg [Cohn 1974]; 106000 µmol/min/mg (pH 8, 22°C) [Yu 2013]
Molecular weight in Pseudomonas putida: 54900 Da [Yu 2013]
pH optimum in Pseudomonas putida: 7.5 [Cohn 1974]; 8 (assay at) [Yu 2013]
pH range in Pseudomonas putida: 7-8 (65% of maximal activity at pH 7 and at pH 8) [Cohn 1974]
Temperature optimum in Pseudomonas putida: 22 °C (assay at) [Yu 2013]
Thermal stability in Pseudomonas putida: 43 °C (T50: 43°C) [Yu 2013]
Cloning in Pseudomonas putida: expressed in Escherichia coli as a His-tagged fusion protein [Yu 2013]
Purification in Pseudomonas putida: using Ni-NTA chromatography [Yu 2013]
Names used in Pseudomonas putida: PpBTD2 [Yu 2013]; threonine dehydratase [Yu 2013]

Protein in Capra hircus: studied in [Nath 1972]
Substrates and products in Capra hircus: L-serine -> pyruvate + NH3 (no activity) [Nath 1972]; L-threonine -> 2-oxobutanoate + NH3 [Nath 1972]
Metals and ions in Capra hircus: K+ (stimulates) [Nath 1972]; NH4+ (stimulates) [Nath 1972]
Inhibitors (-) in Capra hircus: Cys [Nath 1972]; hydroxylamine [Nath 1972]; Ile (no inhibition) [Nath 1972]; iodoacetate [Nath 1972]; L-Val [Nath 1972]; Leu [Nath 1972]; PCMB [Nath 1972]; Ser (L-Ser, competitive with respect to L-Thr) [Nath 1972]; Urea [Nath 1972]
KM in Capra hircus: 16 mM for L-Thr [Nath 1972]
Specific activity in Capra hircus: 0.52 µmol/min/mg [Nath 1972]
Source tissue in Capra hircus: liver [Nath 1972]
pH optimum in Capra hircus: 8-9 [Nath 1972]
pH range in Capra hircus: 7.5-9.5 (pH 7.5: about 55% of maximal activity, pH 9.5: about 85% of maximal activity) [Nath 1972]
Temperature optimum in Capra hircus: 70 °C [Nath 1972]
Temperature range in Capra hircus: 45-80 °C (45°C: about 25% of maximal activity, 80°C: about 35% of maximal activity) [Nath 1972]
Storage in Capra hircus: 0-4°C, stable for at least 2 months [Nath 1972]

Protein in Entamoeba histolytica: studied in [Husain 2010]
Substrates and products in Entamoeba histolytica: L-Ser => pyruvate + NH3 [Husain 2010]; L-Thr -> 2-oxobutanoate + NH3 [Husain 2010]
Cofactors in Entamoeba histolytica: pyridoxal 5'-phosphate [Husain 2010]
Activators (+) in Entamoeba histolytica: insensitive to the allosteric activation by AMP or CMP [Husain 2010]
Inhibitors (-) in Entamoeba histolytica: 2-oxobutanoate (20 mM, about 50% inhibition. Inhibition is not reversed by AMP) [Husain 2010]; glyoxylate (20 mM, about 50% inhibition. Inhibition is not reversed by AMP) [Husain 2010]; L-Cys (competitive) [Husain 2010]; pyruvate (20 mM, about 50% inhibition. Inhibition is not reversed by AMP) [Husain 2010]
Ki in Entamoeba histolytica: 1.1 mM for L-Cys (substrate L-Ser, pH 9.0, 37°C) [Husain 2010]; 2.2 mM for L-Cys (substrate L-Thr, pH 9.0, 37°C) [Husain 2010]
KM in Entamoeba histolytica: 7.3 mM for L-Thr (pH 9.0, 37°C) [Husain 2010]; 13.5 mM for L-Ser (pH 9.0, 37°C) [Husain 2010]
kcat in Entamoeba histolytica: 3 s-1 for L-Ser (pH 9.0, 37°C) [Husain 2010]; 5.2 s-1 for L-Thr (pH 9.0, 37°C) [Husain 2010]
kcat/KM in Entamoeba histolytica: 0.2 mM-1 s-1 for L-Ser (pH 9.0, 37°C) [Husain 2010]; 0.7 mM-1 s-1 for L-Thr (pH 9.0, 37°C) [Husain 2010]
Subunits in Entamoeba histolytica: x * 45000, calculated [Husain 2010]
Molecular weight in Entamoeba histolytica: 45000 Da (x * 45000, calculated) [Husain 2010]
pI in Entamoeba histolytica: 6.7 (calculated) [Husain 2010]
Names used in Entamoeba histolytica: TD1 [Husain 2010]

Protein in Chloroflexus aurantiacus: 2 enzyme forms: an isoleucine-sensitive enzyme form and and an isoleucine-insensitive form [Laakmann-Ditges 1988, Laakmann-Ditges 1986]
Natural substrates and products in Chloroflexus aurantiacus: L-Thr -> ? (isoleucine-insensitive enzyme is subject to glucose-mediated catabolite repression) [Laakmann-Ditges 1988]; L-Thr -> ? (constitutive enzyme) [Laakmann-Ditges 1986]
Substrates and products in Chloroflexus aurantiacus: L-serine -> pyruvate + NH3 [Laakmann-Ditges 1988]; L-threonine -> 2-oxobutanoate + NH3 [Laakmann-Ditges 1988, Laakmann-Ditges 1986]; L-serine -> pyruvate + NH3 (isoleucine-insensitive enzyme) [Laakmann-Ditges 1986]
Cofactors in Chloroflexus aurantiacus: pyridoxal 5'-phosphate (cofactor) [Laakmann-Ditges 1988]
Inhibitors (-) in Chloroflexus aurantiacus: D-Thr [Laakmann-Ditges 1988]; Ile (2 enzyme forms: an isoleucine-sensitive enzyme form and and isoleucine-insensitive form, pH-dependence of inhibition) [Laakmann-Ditges 1988]; NaBH4 [Laakmann-Ditges 1988]; Ser (D-Ser) [Laakmann-Ditges 1988]
KM in Chloroflexus aurantiacus: 1.3 mM for L-Thr (Ile-sensitive enzyme) [Laakmann-Ditges 1988]; 10 mM for L-Ser (Ile-insensitive enzyme) [Laakmann-Ditges 1988, Laakmann-Ditges 1986]; 20 mM for L-Thr (Ile-insensitive enzyme) [Laakmann-Ditges 1988, Laakmann-Ditges 1986]; 21.3 mM for L-Thr (Ile-sensitive enzyme) [Laakmann-Ditges 1988]; 1.6 mM for L-Thr (Ile-sensitive enzyme) [Laakmann-Ditges 1986]
Subunits in Chloroflexus aurantiacus: dimer (2 * 55000, SDS-PAGE) [Laakmann-Ditges 1988]
Molecular weight in Chloroflexus aurantiacus: 55000 Da (2 * 55000, SDS-PAGE) [Laakmann-Ditges 1988]; 106000 Da (gel filtration) [Laakmann-Ditges 1988]; 120000 Da [Laakmann-Ditges 1986]

Protein in Spinacia oleracea: studied in [Sharma 1970]
Substrates and products in Spinacia oleracea: L-serine -> pyruvate + NH3 [Sharma 1970]; L-threonine -> 2-oxobutanoate + NH3 [Sharma 1970]
Cofactors in Spinacia oleracea: pyridoxal 5'-phosphate (tightly bound) [Sharma 1970]; pyridoxal 5'-phosphate (cofactor) [Sharma 1970]
Metals and ions in Spinacia oleracea: K+ (stimulates) [Sharma 1970]; Li+ (stimulates) [Sharma 1970]; NH4+ (stimulates) [Sharma 1970]
Activators (+) in Spinacia oleracea: L-Val (activates) [Sharma 1970]
Inhibitors (-) in Spinacia oleracea: Ile (feed-back inhibition; HgCl2 treated enzyme is less sensitive; L-Val partially reverses inhibition) [Sharma 1970]
Specific activity in Spinacia oleracea: 1 µmol/min/mg (L-Thr) [Sharma 1970]; 7.3 µmol/min/mg (L-Thr) [Sharma 1970]
Source tissue in Spinacia oleracea: leaf [Sharma 1970]
pH optimum in Spinacia oleracea: 9 [Sharma 1970]
Thermal stability in Spinacia oleracea: 10 h, 81% loss of activity in presence of 0.05 mM Ile, stable in presence of 1 mM Ile [Sharma 1970]; 27 °C (10 h, 27% loss of activity in presence of 0.05 mM Ile, stable in presence of 1 mM Ile) [Sharma 1970]
Stability in Spinacia oleracea: L-Ile protects the enzyme against inactivation at low temperatures [Sharma 1970]
Storage in Spinacia oleracea: 4°C, little loss of activity after 50 days [Sharma 1970]

Protein in Serratia marcescens: studied in [Crout 1980, Leoncini 1989]; ATCC 25419 [Choi 1995]
Substrates and products in Serratia marcescens: L-threonine -> 2-oxobutanoate + NH3 [Crout 1980, Choi 1995, Leoncini 1989]
Inhibitors (-) in Serratia marcescens: 2-oxobutanoate [Choi 1995]; 2-oxoglutarate [Choi 1995]; citrate [Choi 1995]; glyoxylate [Choi 1995]; homoserine [Choi 1995]; L-Arg [Choi 1995]; phosphoenolpyruvate [Choi 1995]; pyruvate [Choi 1995]
Subunits in Serratia marcescens: tetramer (4 * 30000, SDS-PAGE) [Choi 1995]
Molecular weight in Serratia marcescens: 30000 Da (4 * 30000, SDS-PAGE) [Choi 1995]; 118000 Da (gel filtration) [Choi 1995]; 120000 Da (native gradient PAGE) [Choi 1995]
Organism in Serratia marcescens: strain IHr313, strain 149 lacks L-threonine dehydratase [Crout 1980]

Protein in Cyclotella nana: studied in [Desai 1972]
Substrates and products in Cyclotella nana: L-threonine -> 2-oxobutanoate + NH3 [Desai 1972]
Inhibitors (-) in Cyclotella nana: 2,2'-dithiodipyridine [Desai 1972]; hydrazine [Desai 1972]; hydroxylamine (reversed by pyridoxal 5'-phosphate) [Desai 1972]; Ile [Desai 1972]; iodoacetamide (weak) [Desai 1972]; isoniazid [Desai 1972]; methoxylamine [Desai 1972]; NEM [Desai 1972]; NSD-1055 [Desai 1972]; p-chloromercuriphenyl sulfonate [Desai 1972]; phenylhydrazine (reversed by pyridoxal 5'-phosphate) [Desai 1972]; Semicarbazide [Desai 1972]
pH optimum in Cyclotella nana: 8.8 [Desai 1972]

Protein in Staphylococcus aureus: studied in [Yu 2013]
Substrates and products in Staphylococcus aureus: L-threonine -> 2-oxobutanoate + NH3 [Yu 2013]
Specific activity in Staphylococcus aureus: 1470 µmol/min/mg (pH 8, 22°C) [Yu 2013]; 7400 µmol/min/mg (pH 8, 22°C) [Yu 2013]
Molecular weight in Staphylococcus aureus: 37100 Da [Yu 2013]; 46900 Da [Yu 2013]
pH optimum in Staphylococcus aureus: 8 (assay at) [Yu 2013]
Temperature optimum in Staphylococcus aureus: 22 °C (assay at) [Yu 2013]
Thermal stability in Staphylococcus aureus: 43 °C (T50: 43°C) [Yu 2013]; 53 °C (T50: 53°C) [Yu 2013]
Cloning in Staphylococcus aureus: expressed in Escherichia coli as a His-tagged fusion protein [Yu 2013]
Purification in Staphylococcus aureus: using Ni-NTA chromatography [Yu 2013]
Names used in Staphylococcus aureus: SaBTD1 [Yu 2013]; SaCTD [Yu 2013]; threonine dehydratase [Yu 2013]

References:
[Laakmann-Ditges 1988] Laakmann-Ditges, G.; Klemme, J.H. Amino acid metabolism in the thermophilic phototroph, Chloroflexus aurantiacus: properties and metabolic role of two L-threonine (L-serine) dehydratases (1988), Arch. Microbiol., 149, 249-254.
[Laakmann-Ditges 1986] Laakmann-Ditges, G.; Klemme, J.H. Occurence of two L-threonine (L-serine) dehydratases in thermophile Chloroflexus aurantiacus (1986), Arch. Microbiol., 144, 219-221.
[Bode 1986a] Bode, R.; Birnbaum, D. Threonine dehydratase activity from several yeast species is activated and affected by phosphate (1986), FEMS Microbiol. Lett., 37, 189-192.
[Bode 1986b] Bode, R.; Schult, I.; Birnbaum, D. Purification and some properties of L-threonine dehydratase from Candida maltosa (1986), J. Basic Microbiol., 26, 443-451.
[Yoshida 1982] Yoshida, H.; Hanada, K.; Ohsawa, H.; Kumagai, H.; Yamada, H. Biosynthetic threonine deaminase from Proteus morganii (1982), Agric. Biol. Chem., 46, 1035-1042.
[Mak 1981] Mak, W.W.N.; Pitot, H.C. Increase of L-serine dehydratase activity under gluconeogenic conditions in adult-rat hepatocytes cultured on collagen gel/nylon mesh (1981), Biochem. J., 198, 499-504.
[Crout 1980] Crout, D.H.G.; Gregorio, M.V.M.; Miller, U.S.; Komatsubara, S.; Kisumi, M.; Chibata, I. Stereochemistry of the conversions of L-threonine and D-threonine into 2-oxobutanoate by the L-threonine and D-threonine dehydratases of Serratia marcescens (1980), Eur. J. Biochem., 106, 97-105.
[Sharma 1970] Sharma, R.K.; Mazumder, R. Purification, properties, and feedback control of L-threonine dehydratase from spinach (1970), J. Biol. Chem., 245, 3008-3014.
[Kumagai 1978] Kumagai, H.; Nishimura, T.; Yamada, H. Biodegradative threonine deaminase from Proteus morganii (1978), Agric. Biol. Chem., 42, 613-621.
[Cohn 1974] Cohn, M.S.; Phillips, A.T. Purification and characterization of a B6-independent threonine dehydratase from Pseudomonas putida (1974), Biochemistry, 13, 1208-1214.
[Nath 1972] Nath, M.; Sanwal, G.G. Threonine dehydratase from goat liver (1972), Arch. Biochem. Biophys., 151, 420-426.
[Desai 1972] Desai, I.D.; Laub, D.; Anita, N.J. Comparative characterization of L-threonine dehydratase in seven species of unicellular marine algae (1972), Phytochemistry, 11, 277-287.
[Leoncini 1998] Leoncini, R.; Vannoni, D.; di Pietro, C.; Guerranti, R.; Rosi, F.; Pagani, R.; Marinello, E. Restoration of rat liver L-threonine dehydratase activity by pyridoxamine 5 -phosphate: the half-transaminating activity of L-threonine dehydratase and its regulatory role (1998), Biochim. Biophys. Acta, 1425, 411-418.
[Pagani 1990] Pagani, R.; Leoncini, R.; Terzuoli, L.; Guerranti, R.; Marinello, E. In vitro regulation of rat liver L-threonine deaminase by different effectors (1990), Enzyme, 43, 122-128.
[Pagani 1994] Pagani, R.; Leoncini, R.; Pizzichini, M.; Vannoni, D.; Tabucchi, A.; Marinello, E. Properties of rat liver L-threonine deaminase (1994), Enzyme Protein, 48, 90-97.
[Sahm 1996] Sahm, H.; Eggeling, L.; Eikmanns, B.; Kraemer, R. Construction of L-lysine-, L-threonine-, and L-isoleucine-overproducing strains of Corynebacterium glutamicum (1996), Ann. N. Y. Acad. Sci., 782, 25-39.
[Szamosi 1993] Szamosi, I.; Shaner, D.L.; Singh, B.K. Identification and characterization of a biodegradative form of threonine dehydratase in senescing tomato (Lycopersicon esculentum) leaf (1993), Plant Physiol., 101, 999-1004.
[Guillouet 1999] Guillouet, S.; Rodal, A.A.; An, G.H.; Lessard, P.A.; Sinskey, A.J. Expression of the Escherichia coli catabolic threonine dehydratase in Corynebacterium glutamicum and its effect on isoleucine production (1999), Appl. Environ. Microbiol., 65, 3100-3107.
[Leoncini 1990] Leoncini, R.; Guerranti, R.; Pagani, R.; Marinello, E. An improved method for purification of L-threonine deaminase from rat liver (1990), J. Biochem. Biophys. Methods, 20, 97-105.
[Choi 1995] Choi, B.B.; Kim, S.S. Inhibition of the biodegradative threonine dehydratase from Serratia marcescens by alpha-keto acids and their derivatives (1995), J. Biochem. Mol. Biol., 28, 118-123.
[Leoncini 1989] Leoncini, R.; Pagani, R.; Marinello, E.; Keleti, T. Double inhibition of L-threonine dehydratase by aminothiols (1989), Biochim. Biophys. Acta, 994, 52-58.
[Moeckel 1992] Moeckel, B.; Eggeling, L.; Sahm, H. Functional and structural analyses of threonine dehydratase from Corynebacterium glutamicum (1992), J. Bacteriol., 174, 8065-8072.
[Morbach 1996] Morbach, S.; Kelle, R.; Winkels, S.; Sahm, H.; Eggeling, L. Engineering the homoserine dehydrogenase and threonine dehydratase control points to analyse flux towards L-isoleucine in Corynebacterium glutamicum (1996), Appl. Microbiol. Biotechnol., 45, 612-620.
[Scarselli 2003] Scarselli, M.; Padula, M.G.; Bernini, A.; Spiga, O.; Ciutti, A.; Leoncini, R.; Vannoni, D.; Marinello, E.; Niccolai, N. Structure and function correlations between the rat liver threonine deaminase and aminotransferases (2003), Biochim. Biophys. Acta, 1645, 40-48.
[Akagi 2004] Akagi, S.; Sato, K.; Ohmori, S. Threonine metabolism in Japanese quail liver (2004), Amino Acids, 26, 235-242.
[Chen 2007] Chen, H.; Gonzales-Vigil, E.; Wilkerson, C.G.; Howe, G.A. Stability of plant defense proteins in the gut of insect herbivores (2007), Plant Physiol., 143, 1954-1967.
[Shulman 2008] Shulman, A.; Zalyapin, E.; Vyazmensky, M.; Yifrach, O.; Barak, Z.; Chipman, D.M. Allosteric regulation of Bacillus subtilis threonine deaminase, a biosynthetic threonine deaminase with a single regulatory domain (2008), Biochemistry, 47, 11783-11792.
[Joshi 2010] Joshi, V.; Joung, J.G.; Fei, Z.; Jander, G. Interdependence of threonine, methionine and isoleucine metabolism in plants: accumulation and transcriptional regulation under abiotic stress (2010), Amino Acids, 39, 933-947.
[Husain 2010] Husain, A.; Jeelani, G.; Sato, D.; Ali, V.; Nozaki, T. Characterization of two isotypes of L-threonine dehydratase from Entamoeba histolytica (2010), Mol. Biochem. Parasitol., 170, 100-104.
[Chen 2011] Chen, Q.; Wang, Q.; Wei, G.; Liang, Q.; Qi, Q. Production in Escherichia coli of poly(3-hydroxybutyrate-co-3-hydroxyvalerate) with differing monomer compositions from unrelated carbon sources (2011), Appl. Environ. Microbiol., 77, 4886-4893.
[Yu 2013] Yu, X.; Li, Y.; Wang, X. Molecular evolution of threonine dehydratase in bacteria (2013), PLoS ONE, 8, e80750.
[Guo 2015] Guo, Y.; Xu, J.; Han, M.; Zhang, W. Generation of mutant threonine dehydratase and its effects on isoleucine synthesis in Corynebacterium glutamicum (2015), World J. Microbiol. Biotechnol., 31, 1369-1377 .